Gpd1 (MGI:MGI:95679)
Organism: Mus musculus
Type: Gene Ontology causal activity model

Annotated activities:
- Gpd1 has glycerol-3-phosphate dehydrogenase [NAD(P)+] activity; occurs in metanephros [direct assay: PMID 11147825]
- Gpd1 has glycerol-3-phosphate dehydrogenase [NAD(P)+] activity; occurs in skeletal muscle tissue [direct assay: PMID 11147825]
- Gpd1 has glycerol-3-phosphate dehydrogenase [NAD(P)+] activity; occurs in liver [direct assay: PMID 11147825]
- Gpd1 has glycerol-3-phosphate dehydrogenase [NAD(P)+] activity [direct assay: PMID 6105153]
- Gpd1 acts causally upstream of or within positive regulation of glycolytic process [mutant phenotype: PMID 11147825]
- Gpd1 acts causally upstream of or within glycerol-3-phosphate shuttle (occurs in skeletal muscle tissue) [mutant phenotype: PMID 11147825]
- Gpd1 acts causally upstream of or within glycerol-3-phosphate metabolic process [mutant phenotype: PMID 12093800]
- Gpd1 acts causally upstream of or within gluconeogenesis [mutant phenotype: PMID 12093800]
- Gpd1 acts causally upstream of or within cellular response to tumor necrosis factor [direct assay: PMID 3027100]
- Gpd1 acts causally upstream of or within cellular response to cAMP [direct assay: PMID 3027100]
Other statements:
- Gpd1 (located in mitochondrion) [high throughput direct assay: PMID 18614015]